# Small t antigen (UniProt P0DOI9, HMDBP12786); also called ST, ST-AG

Organism: KI polyomavirus Stockholm 60
Specific function: Promotes efficient viral genome replication by accelerating both G1 and S phase progression of the cell cycle. Inhibits host PP2A by binding to the A subunit, thereby displacing lower affinity regulatory B subunit. Inactivation of PP2A in turn results in the transactivation of cyclin A and cyclin D1 promoters. Late during the infection cycle, ST may induce dephosphorylation of host MTOR, leading to the inhibition of cap-dependent translation. May establish and maintain high levels of viral genomes during persistent infection in cell culture.
Domains: Papo_T_antigen (PF02380)

## Associated metabolites
Cyclin D1

## Gene Ontology
Biological process: viral reproduction
Cellular component: host cell cytoplasm; host cell nucleus
Molecular function: metal ion binding

## References
PMID 17287263